Linking Genomic and Metabolomic Natural Variation Uncovers Nematode Pheromone Biosynthesis
Linking Genomic and Metabolomic Natural Variation Uncovers Nematode Pheromone Biosynthesis. Jan M. Falcke, et al. Cell Chem Biol. 2018 Jun 21;25(6):787-796.e12. PMC6014897, F5

Unmodified ascarosides originating from carbohydrate and fatty acid metabolism undergo Ppa-UAR-1-dependent modification at the 4′-position. The resulting ureidoisobutyryl ascarosides are modified further via attachment of additional building blocks.
